Organism: Bacillus subtilis 168
Source: DBTBS 4.1

Genes
Genes Synonyms Direction Genome position Function COG ID
yacL
+ 108674..109774 COG4956R
yacM
+ 109789..110487 COG1211I
yacN
+ 110480..110956 COG0245I

Operon evidence: Genome analysis
Reference: Petersohn A, et al. (1999)
Comments: Northern blotting results in BSORF show several transcripts in the radA-yacKLMN region, some terminating at yacM and others at yacN.

Promoters

Binding factor Regulation Location Absolute position Binding seq.(cis-element) Experimental evidence
SigB Promoter -39:+3 108559..108600 TTTCGGTTAAAACCTTATGAATACGGGTATATTAATGTTGGT Petersohn A, et al. (1999): HB PE

Terminator

No Data

Regulated operon: yacLMN
